EC 5.6.1.3: plus-end-directed kinesin ATPase (BRENDA) (part 8 of 8)

Names used (continued):
- kinesin-1; Rattus norvegicus, Ustilago maydis, Drosophila melanogaster, Homo sapiens, Mus musculus [Marx 2006, Straube 2006, Thoresen 2008, Hackney 2009, Taba 2008, Yildiz 2008, Dietrich 2008, Chakraborty 2015, Shang 2014, DeBerg 2013]
- kinesin-1 (a 391 amino acid long version of human ubiquitous kinesin KIF5B); Homo sapiens [Verbrugge 2009]
- kinesin-1 heavy chain; Mus musculus [DeBerg 2013]
- kinesin-13; Homo sapiens [Helenius 2006]
- kinesin-13 MCAK (kinesin-13 subfamily members do not move directionally along microtubules but, instead, depolymerize them); Homo sapiens [Friel 2011]
- kinesin-13 protein; Homo sapiens [Wang 2015]
- kinesin-2; Mus musculus, Chlamydomonas sp., Homo sapiens [Jimeno 2006a, Mueller 2005, Brown 2005, Mans 2008]
- kinesin-3; Ustilago maydis, Neurospora crassa [Schuchardt 2005, Adio 2009a]
- kinesin-5; Homo sapiens, Xenopus laevis, Drosophila melanogaster [Valentine 2006, Kwok 2006, van den Wildenberg 2008, Kapitein 2008]
- kinesin-5 (Eg5/KSP) ATPase; Homo sapiens [Zhao 2010]
- kinesin-6; Mus musculus, Homo sapiens [Atherton 2017]
- kinesin-8; Saccharomyces cerevisiae, Homo sapiens [Gupta 2006, Varga 2006, Arellano-Santoyo 2017, Locke 2017]
- kinesin-8 (plus-end-directed motor); Schizosaccharomyces pombe [Grissom 2009]
- kinesin-888; Homo sapiens [DeBerg 2013]
- kinesin-like calmodulin-binding protein; Arabidopsis thaliana [Reddy 2002]
- kinesin-like motor protein C20orf23; Homo sapiens [Hoepfner 2005]
- kinesin-like protein; Homo sapiens [Yokoyama 2015]
- kinesin-like protein 1; Arabidopsis thaliana [Yang 2011]
- kinesin1; Homo sapiens [Asenjo 2009]
- kinetoplastid specific kinesin; Trypanosoma brucei [Hu 2012a]
- KIP1; Saccharomyces cerevisiae [Nakagawa 1997]
- Kip3; Saccharomyces cerevisiae [Arellano-Santoyo 2017]
- Kip3p; Saccharomyces cerevisiae [Gupta 2006]
- Klp5/Klp6 kinesin; Schizosaccharomyces pombe [Sanchez-Perez 2005]
- Klp5p (plus-end-directed motor); Schizosaccharomyces pombe [Grissom 2009]
- KLP61F; Drosophila melanogaster [van den Wildenberg 2008]
- Klp6p (the motor-plus-neck domain of Klp6p forms soluble dimers that cross-link microtubules and show both microtubule-activated ATPase and plus-end-directed motor activities); Schizosaccharomyces pombe [Grissom 2009]
- KSP; Homo sapiens [Cochran 2006]
- MCAK; Cricetulus griseus [Santama 1998]
- microtubule-stimulated ATPase; Homo sapiens [Tomishige 2000]
- mitotic kinesin; Homo sapiens [Braun 2015, Muretta 2013]
- mitotic kinesin-5; Homo sapiens [Schiemann 2010]
- MKLP2; Mus musculus, Homo sapiens [Atherton 2017]
- MT plus-end-directed kinesin; Drosophila sp. (in: flies) [Crevel 1996]
- murine kinesin; Mus musculus [Yamazaki 1995]
- NcKin3; Neurospora crassa [Adio 2006, Adio 2009a]
- NcKin3 (a member of the kinesin-3 family); Neurospora crassa [Adio 2009b]
- nKHC; Mus musculus [Nakagawa 1997]
- NOD (NOD is a nonmotile kinesin-10); Drosophila melanogaster [Cochran 2009]
- orphan kinesin; Trypanosoma brucei [Hu 2012b]
- sEg5; Homo sapiens [Luo 2008]
- STD1 (gene name, Stemless Dwarf1); Oryza sativa Japonica Group [Fang 2018]
- TbKIN-C; Trypanosoma brucei [Hu 2012a]
- TbKIN-D; Trypanosoma brucei [Hu 2012b]
- TLKIF1; Thermomyces lanuginosus [Pollock 1999]
- ubiquitous kinesin1; Homo sapiens [Asenjo 2009]
- Unc104; Caenorhabditis elegans [Pollock 1999]
- XKCM1; Xenopus laevis [Santama 1998]
- XKLP1; Xenopus laevis [Santama 1998]

References:
[Yamazaki 1995] Yamazaki, H.; Nakata, T.; Okada, Y.; Hirokawa, N. KIF3A/B: a heterodimeric kinesin superfamily protein that works as a microtubule plus end-directed motor for membrane organelle transport (1995), J. Cell Biol., 130, 1387-1399.
[Nakagawa 1997] Nakagawa, T.; Tanaka, Y.; Matsuoka, E.; Kondo, S.; Okada, Y.; Noda, Y.; Kanai, Y.; Hirokawa, N. Identification and classification of 16 new kinesin superfamily (KIF) proteins in mouse genome (1997), Proc. Natl. Acad. Sci. USA, 94, 9654-9659.
[Santama 1998] Santama, N.; Krijnse-Locker, J.; Griffiths, G.; Noda, Y.; Hirokawa, N.; Dotti, C.G. KIF2beta, a new kinesin superfamily protein in non-neuronal cells, is associated with lysosomes and may be implicated in their centrifugal translocation (1998), EMBO J., 17, 5855-5867.
[Pollock 1999] Pollock, N.; de Hostos, E.L.; Turck, C.W.; Vale, R.D. Reconstitution of membrane transport powered by a novel dimeric kinesin motor of the Unc104/KIF1A family purified from Dictyostelium (1999), J. Cell Biol., 147, 493-506.
[Tomishige 2000] Tomishige, M.; Vale, R.D. Controlling kinesin by reversible disulfide cross-linking. Identifying the motility-producing conformational change (2000), J. Cell Biol., 151, 1081-1092.
[Crevel 1996] Crevel, I.M.; Lockhart, A.; Cross, R.A. Weak and strong states of kinesin and ncd (1996), J. Mol. Biol., 257, 66-76.
[Reddy 2002] Reddy, V.S.; Reddy, A.S. The calmodulin-binding domain from a plant kinesin functions as a modular domain in conferring Ca2+-calmodulin regulation to animal plus- and minus-end kinesins (2002), J. Biol. Chem., 277, 48058-48065.
[Cochran 2006] Cochran, J.C.; Krzysiak, T.C.; Gilbert, S.P. Pathway of ATP hydrolysis by monomeric kinesin Eg5 (2006), Biochemistry, 45, 12334-12344.
[Hoepfner 2005] Hoepfner, S.; Severin, F.; Cabezas, A.; Habermann, B.; Runge, A.; Gillooly, D.; Stenmark, H.; Zerial, M. Modulation of receptor recycling and degradation by the endosomal kinesin KIF16B (2005), Cell, 121, 437-450.
[Sanchez-Perez 2005] Sanchez-Perez, I.; Renwick, S.J.; Crawley, K.; Karig, I.; Buck, V.; Meadows, J.C.; Franco-Sanchez, A.; Fleig, U.; Toda, T.; Millar, J.B. The DASH complex and Klp5/Klp6 kinesin coordinate bipolar chromosome attachment in fission yeast (2005), EMBO J., 24, 2931-2943.
[Jimeno 2006a] Jimeno, D.; Lillo, C.; Roberts, E.A.; Goldstein, L.S.B.; Williams, D.S. Kinesin-2 and photoreceptor cell death: requirement of motor subunits (2006), Exp. Eye Res., 82, 351-353.
[Adio 2006] Adio, S.; Bloemink, M.; Hartel, M.; Leier, S.; Geeves, M.A.; Woehlke, G. Kinetic and mechanistic basis of the non-processive Kinesin-3 motor NcKin3 (2006), J. Biol. Chem., 248, 37782-37793.
[Marx 2006] Marx, A.; Mueller, J.; Mandelkow, E.M.; Hoenger, A.; Mandelkow, E. Interaction of kinesin motors, microtubules, and MAPs (2006), J. Muscle Res. Cell Motil., 27, 125-137.
[Mueller 2005] Mueller, J.; Perrone, C.A.; Bower, R.; Cole, D.G.; Porter, M.E. The FLA3 KAP subunit is required for localization of kinesin-2 to the site of flagellar assembly and processive anterograde intraflagellar transport (2005), Mol. Biol. Cell, 16, 1341-1354.
[Schuchardt 2005] Schuchardt, I.; Assmann, D.; Thines, E.; Schuberth, C.; Steinberg, G. Myosin-V, kinesin-1, and kinesin-3 cooperate in hyphal growth of the fungus Ustilago maydis (2005), Mol. Biol. Cell, 16, 5191-5201.
[Straube 2006] Straube, A.; Hause, G.; Fink, G.; Steinberg, G. Conventional kinesin mediates microtubule-microtubule interactions in vivo (2006), Mol. Biol. Cell, 17, 907-916.
[Valentine 2006] Valentine, M.T.; Fordyce, P.M.; Krzysiak, T.C.; Gilbert, S.P.; Block, S.M. Individual dimers of the mitotic kinesin motor Eg5 step processively and support substantial loads in vitro (2006), Nat. Cell Biol., 8, 470-476.
[Gupta 2006] Gupta, M.L.; Carvalho, P.; Roof, D.M.; Pellman, D. Plus end-specific depolymerase activity of Kip3, a kinesin-8 protein, explains its role in positioning the yeast mitotic spindle (2006), Nat. Cell Biol., 8, 913-923.
[Varga 2006] Varga, V.; Helenius, J.; Tanaka, K.; Hyman, A.A.; Tanaka, T.U.; Howard, J. Yeast kinesin-8 depolymerizes microtubules in a length-dependent manner (2006), Nat. Cell Biol., 8, 957-962.
[Kwok 2006] Kwok, B.H.; Kapitein, L.C.; Kim, J.H.; Peterman, E.J.; Schmidt, C.F.; Kapoor, T.M. Allosteric inhibition of kinesin-5 modulates its processive directional motility (2006), Nat. Chem. Biol., 2, 480-485.
[Helenius 2006] Helenius, J.; Brouhard, G.; Kalaidzidis, Y.; Diez, S.; Howard, J. The depolymerizing kinesin MCAK uses lattice diffusion to rapidly target microtubule ends (2006), Nature, 441, 115-119.
[Brown 2005] Brown, C.L.; Maier, K.C.; Stauber, T.; Ginkel, L.M.; Wordeman, L.; Vernos, I.; Schroer, T.A. Kinesin-2 is a motor for late endosomes and lysosomes (2005), Traffic, 6, 1114-1124.
[Luo 2008] Luo, L.; Carson, J.D.; Molnar, K.S.; Tuske, S.J.; Coales, S.J.; Hamuro, Y.; Sung, C.M.; Sudakin, V.; Auger, K.R.; Dhanak, D.; Jackson, J.R.; Huang, P.S.; Tummino, P.J.; Copeland, R.A. Conformation-dependent ligand regulation of ATP hydrolysis by human KSP - activation of basal hydrolysis and inhibition of microtubule-stimulated hydrolysis by a single, small molecule modulator (2008), J. Am. Chem. Soc., 130, 7584-7591.
[Thoresen 2008] Thoresen, T.; Gelles, J. Processive movement by a kinesin heterodimer with an inactivating mutation in one head (2008), Biochemistry, 47, 9514-9521.
[Hackney 2009] Hackney, D.D.; Baek, N.; Snyder, A.C. Half-site inhibition of dimeric kinesin head domains by monomeric tail domains (2009), Biochemistry, 48, 3448-3456.
[Taba 2008] Taba, T.; Edamatsu, M.; Toba, S.; Shibata, K.; Imafuku, Y.; Toyoshima, Y.Y.; Tawada, K.; Yamada, A. Direction and speed of microtubule movements driven by kinesin motors arranged on catchin thick filaments (2008), Cell Motil. Cytoskeleton, 65, 816-826.
[Yildiz 2008] Yildiz, A.; Tomishige, M.; Gennerich, A.; Vale, R.D. Intramolecular strain coordinates kinesin stepping behavior along microtubules (2008), Cell, 134, 1030-1041.
[Cochran 2009] Cochran, J.C.; Sindelar, C.V.; Mulko, N.K.; Collins, K.A.; Kong, S.E.; Hawley, R.S.; Kull, F.J. ATPase cycle of the nonmotile kinesin NOD allows microtubule end tracking and drives chromosome movement (2009), Cell, 136, 110-122.
[van den Wildenberg 2008] van den Wildenberg, S.M.; Tao, L.; Kapitein, L.C.; Schmidt, C.F.; Scholey, J.M.; Peterman, E.J. The homotetrameric kinesin-5 KLP61F preferentially crosslinks microtubules into antiparallel orientations (2008), Curr. Biol., 18, 1860-1864.
[Mans 2008] Mans, D.A.; Lolkema, M.P.; van Beest, M.; Daenen, L.G.; Voest, E.E.; Giles, R.H. Mobility of the von Hippel-Lindau tumour suppressor protein is regulated by kinesin-2 (2008), Exp. Cell Res., 314, 1229-1236.
[Kapitein 2008] Kapitein, L.C.; Kwok, B.H.; Weinger, J.S.; Schmidt, C.F.; Kapoor, T.M.; Peterman, E.J. Microtubule cross-linking triggers the directional motility of kinesin-5 (2008), J. Cell Biol., 182, 421-428.
[Grissom 2009] Grissom, P.M.; Fiedler, T.; Grishchuk, E.L.; Nicastro, D.; West, R.R.; McIntosh, J.R. Kinesin-8 from fission yeast: a heterodimeric, plus-end-directed motor that can couple microtubule depolymerization to cargo movement (2009), Mol. Biol. Cell, 20, 963-972.
[Adio 2009a] Adio, S.; Jaud, J.; Ebbing, B.; Rief, M.; Woehlke, G. Dissection of kinesins processivity (2009), PLoS ONE, 4, e4612.
[Dietrich 2008] Dietrich, K.A.; Sindelar, C.V.; Brewer, P.D.; Downing, K.H.; Cremo, C.R.; Rice, S.E. The kinesin-1 motor protein is regulated by a direct interaction of its head and tail (2008), Proc. Natl. Acad. Sci. USA, 105, 8938-8943.
[Asenjo 2009] Asenjo, A.B.; Sosa, H. A mobile kinesin-head intermediate during the ATP-waiting state (2009), Proc. Natl. Acad. Sci. USA, 106, 5657-5662.
[Schiemann 2010] Schiemann, K.; Finsinger, D.; Zenke, F.; Amendt, C.; Knoechel, T.; Bruge, D.; Buchstaller, H.P.; Emde, U.; Staehle, W.; Anzali, S. The discovery and optimization of hexahydro-2H-pyrano[3,2-c]quinolines (HHPQs) as potent and selective inhibitors of the mitotic kinesin-5 (2010), Bioorg. Med. Chem. Lett., 20, 1491-1495.
[Verbrugge 2009] Verbrugge, S.; Lechner, B.; Woehlke, G.; Peterman, E.J. Alternating-site mechanism of kinesin-1 characterized by single-molecule FRET using fluorescent ATP analogues (2009), Biophys. J., 97, 173-182.
[Adio 2009b] Adio, S.; Woehlke, G. Properties of the kinesin-3 NcKin3 motor domain and implications for neck function (2009), FEBS J., 276, 3641-3655.
[Friel 2011] Friel, C.T.; Howard, J. The kinesin-13 MCAK has an unconventional ATPase cycle adapted for microtubule depolymerization (2011), EMBO J., 30, 3928-3939.
[Zhao 2010] Zhao, Y.C.; Kull, F.J.; Cochran, J.C. Modulation of the kinesin ATPase cycle by neck linker docking and microtubule binding (2010), J. Biol. Chem., 285, 25213-25220.
[Hu 2012a] Hu, L.; Hu, H.; Li, Z. A kinetoplastid-specific kinesin is required for cytokinesis and for maintenance of cell morphology in Trypanosoma brucei (2012), Mol. Microbiol., 83, 565-578.
[Yang 2011] Yang, X.Y.; Chen, Z.W.; Xu, T.; Qu, Z.; Pan, X.D.; Qin, X.H.; Ren, D.T.; Liu, G.Q. Arabidopsis kinesin KP1 specifically interacts with VDAC3, a mitochondrial protein, and regulates respiration during seed germination at low temperature (2011), Plant Cell, 23, 1093-1106.
[Yokoyama 2015] Yokoyama, H.; Sawada, J.; Katoh, S.; Matsuno, K.; Ogo, N.; Ishikawa, Y.; Hashimoto, H.; Fujii, S.; Asai, A. Structural basis of new allosteric inhibition in kinesin spindle protein Eg5 (2015), ACS Chem. Biol., 10, 1128-1136.
[Braun 2015] Braun, J.; Moeckel, M.M.; Strittmatter, T.; Marx, A.; Groth, U.; Mayer, T.U. Synthesis and biological evaluation of optimized inhibitors of the mitotic kinesin Kif18A (2015), ACS Chem. Biol., 10, 554-560.
[Chakraborty 2015] Chakraborty, S.; Zheng, W. Decrypting the structural, dynamic, and energetic basis of a monomeric kinesin interacting with a tubulin dimer in three ATPase states by all-atom molecular dynamics simulation (2015), Biochemistry, 54, 859-869.
[Shang 2014] Shang, Z.; Zhou, K.; Xu, C.; Csencsits, R.; Cochran, J.C.; Sindelar, C.V. High-resolution structures of kinesin on microtubules provide a basis for nucleotide-gated force-generation (2014), eLife, 3, e04686.
[DeBerg 2013] DeBerg, H.A.; Blehm, B.H.; Sheung, J.; Thompson, A.R.; Bookwalter, C.S.; Torabi, S.F.; Schroer, T.A.; Berger, C.L.; Lu, Y.; Trybus, K.M.; Selvin, P.R. Motor domain phosphorylation modulates kinesin-1 transport (2013), J. Biol. Chem., 288, 32612-32621.
[Muretta 2013] Muretta, J.M.; Behnke-Parks, W.M.; Major, J.; Petersen, K.J.; Goulet, A.; Moores, C.A.; Thomas, D.D.; Rosenfeld, S.S. Loop L5 assumes three distinct orientations during the ATPase cycle of the mitotic kinesin Eg5: a transient and time-resolved fluorescence study (2013), J. Biol. Chem., 288, 34839-34849.
[Wang 2015] Wang, W.; Shen, T.; Guerois, R.; Zhang, F.; Kuerban, H.; Lv, Y.; Gigant, B.; Knossow, M.; Wang, C. New insights into the coupling between microtubule depolymerization and ATP hydrolysis by kinesin-13 protein Kif2C (2015), J. Biol. Chem., 290, 18721-18731.
[Hu 2012b] Hu, H.; Hu, L.; Yu, Z.; Chasse, A.E.; Chu, F.; Li, Z. An orphan kinesin in trypanosomes cooperates with a kinetoplastid-specific kinesin to maintain cell morphology by regulating subpellicular microtubules (2012), J. Cell Sci., 125, 4126-4136.
[Arellano-Santoyo 2017] Arellano-Santoyo, H.; Geyer, E.A.; Stokasimov, E.; Chen, G.Y.; Su, X.; Hancock, W.; Rice, L.M.; Pellman, D. A tubulin binding switch underlies Kip3/Kinesin-8 depolymerase activity (2017), Dev. Cell, 42, 37-51.e8 .
[Atherton 2017] Atherton, J.; Yu, I.M.; Cook, A.; Muretta, J.M.; Joseph, A.; Major, J.; Sourigues, Y.; Clause, J.; Topf, M.; Rosenfeld, S.S.; Houdusse, A.; Moores, C.A. The divergent mitotic kinesin MKLP2 exhibits atypical structure and mechanochemistry (2017), eLife, 6, e27793 .
[Locke 2017] Locke, J.; Joseph, A.P.; Pena, A.; Moeckel, M.M.; Mayer, T.U.; Topf, M.; Moores, C.A. Structural basis of human kinesin-8 function and inhibition (2017), Proc. Natl. Acad. Sci. USA, 114, E9539-E9548 .
[Fang 2018] Fang, J.; Yuan, S.; Li, C.; Jiang, D.; Zhao, L.; Peng, L.; Zhao, J.; Zhang, W.; Li, X. Reduction of ATPase activity in the rice kinesin protein Stemless Dwarf1 inhibits cell division and organ development (2018), Plant J., 96, 620-634.